One subsystem of hp26695 (BioModels MODEL2404260001), a genome-scale metabolic model of an unnamed organism: 12 reactions and 11 genes.
The model assigns no subsystems; reactions are grouped by the KEGG pathway of their KEGG reaction, so a group may be only a fragment of its pathway.

1. Ferrochelatase, EC 4.99.1.1
   Protoporphyrin + Fe2+ -> 2 H+ + Protoheme  (cytosol)
   Genes: hemH

2. Uroporphyrinogen decarboxylase (uroporphyrinogen I), EC 4.1.1.37
   Uroporphyrinogen I + 4 H+ -> Coproporphyrinogen I + 4 CO2  (cytosol)
   Genes: hemE

3. Ferroxidase, EC 1.16.3.1
   4 Fe2+ + 4 H+ + O2 -> 4 Iron (Fe3+) + 2 H2O  (periplasm)
   Genes: HP0144

4. Glutamyl-tRNA reductase, EC 1.2.1.70
   L-Glutamyl-tRNA(Glu) + NADPH -> L-Glutamate 1-semialdehyde + TRNA (Glu) + NADP+  (cytosol)
   Genes: hemA

5. Glutamate-1-semialdehyde aminotransferase, EC 5.4.3.8
   L-Glutamate 1-semialdehyde -> 5-Amino-4-oxopentanoate  (cytosol)
   Genes: hemL

6. Porphobilinogen synthase, EC 4.2.1.24
   2 5-Amino-4-oxopentanoate -> 2 H2O + H+ + Porphobilinogen  (cytosol)
   Genes: hemB

7. Hydroxymethylbilane synthase, EC 2.5.1.61, 4.3.1.8
   4 Porphobilinogen + H2O -> Hydroxymethylbilane + 4 Ammonium  (cytosol)
   Genes: hemC

8. Uroporphyrinogen-III synthase, EC 4.2.1.75
   Hydroxymethylbilane -> Uroporphyrinogen III + H2O  (cytosol)
   Genes: HP1224

9. Uroporphyrinogen decarboxylase (uroporphyrinogen III), EC 4.1.1.37
   4 H+ + Uroporphyrinogen III -> Coproporphyrinogen III + 4 CO2  (cytosol)
   Genes: hemE

10. Oxygen Independent coproporphyrinogen-III oxidase, EC 1.3.98.3, 1.3.99.22
   2 S-Adenosyl-L-methionine + Coproporphyrinogen III -> 2 CO2 + 2 5'-Deoxyadenosine + 2 L-Methionine + Protoporphyrinogen IX  (cytosol)
   Genes: hemN

11. Coproporphyrinogen oxidase (O2 required), EC 1.3.3.3
   Coproporphyrinogen III + 2 H+ + O2 -> 2 CO2 + 2 H2O + Protoporphyrinogen IX  (cytosol)

12. Glutamyl-tRNA synthetase, EC 6.1.1.17, 6.1.1.24
   ATP C10H12N5O13P3 + L-Glutamate + TRNA (Glu) -> AMP + L-Glutamyl-tRNA(Glu) + Diphosphate  (cytosol)
   Genes: gltX2 or gltX1

Subsystem: Porphyrin and chlorophyll metabolism